Reaction: S-adenosyl-L-homocysteine + chloromethane = S-adenosyl-L-methionine + chloride
Mass and charge balanced.
Compounds:
- S-adenosyl-L-homocysteine (MNXM1102167; chebi:57856), C14H20N6O5S, charge 0, SMILES NC1=NC=NC2=C1N=CN2[C@@H]1O[C@H](CSCC[C@H]([NH3+])C(=O)[O-])[C@@H](O)[C@H]1O
- chloromethane (MNXM5084; chebi:36014), CH3Cl, charge 0, SMILES [H]C([H])([H])Cl
- S-adenosyl-L-methionine (MNXM1363767; chebi:59789), C15H23N6O5S, charge 1, SMILES C[S+](CC[C@H]([NH3+])C(=O)[O-])C[C@H]1O[C@@H](N2C=NC3=C2N=CN=C3N)[C@H](O)[C@@H]1O
- chloride (MNXM735978; chebi:17996), Cl, charge -1, SMILES [Cl-]

The same reaction in each source database:
- MetaCyc: S-adenosyl-L-methionine + chloride => S-adenosyl-L-homocysteine + methyl chloride
- Rhea: chloride + S-adenosyl-L-methionine = chloromethane + S-adenosyl-L-homocysteine
- ModelSEED: S-Adenosyl-L-methionine + Cl- = S-Adenosyl-homocysteine + Methyl chloride

Names: RXN-11267.c; methyl halide transferase
EC numbers: 2.1.1.165 (methyl halide transferase)
Source identifiers: MetaCyc RXN-11267, Rhea 27361, ModelSEED rxn21591
MetaNetX MNXR116817
